Variant: LDLRAP1 mutation
KEGG variant 26119v1, Homo sapiens
Type: 
Gene: LDLRAP1  low density lipoprotein receptor adaptor protein 1

Variations
* mutations; OmimVar: 605747

Networks
* APOB-LDLR signaling (nt06320)
* Mutation-inactivated LDLRAP1 to vesicular uptake of lipoproteins (N00335)

References
* Garcia CK et al. Autosomal recessive hypercholesterolemia caused by mutations in a putative LDL receptor adaptor protein. Science 292:1394-8 (2001) PMID:11326085
